# Ribose-phosphate pyrophosphokinase (gene PRS, UniProt Q8G5P2, HMDBP14170); also called RPPK, 5-phospho-D-ribosyl alpha-1-diphosphate, Phosphoribosyl diphosphate synthase, Phosphoribosyl pyrophosphate synthase, P-Rib-PP synthase, PRPP synthase, PRPPase

Organism: Bifidobacterium longum NCC2705
EC: 2.7.6.1
Specific function: Involved in the biosynthesis of the central metabolite phospho-alpha-D-ribosyl-1-pyrophosphate (PRPP) via the transfer of pyrophosphoryl group from ATP to 1-hydroxyl of ribose-5-phosphate (Rib-5-P).
Domains: Pribosyl_synth (PF14572), Pribosyltran_N (PF13793)

## Pathways
5-phospho-alpha-D-ribose 1-diphosphate biosynthesis; Biosynthesis of amino acids (map01230); Biosynthesis of secondary metabolites (map01110); Carbon metabolism (map01200); Microbial metabolism in diverse environments (map01120); Pentose phosphate pathway (map00030); Purine metabolism (map00230)

## Associated metabolites
ribose-5-phosphate

## Gene Ontology
Biological process: nucleotide biosynthetic process; nucleoside metabolic process; 5-phosphoribose 1-diphosphate biosynthetic process; ribonucleoside monophosphate biosynthetic process
Cellular component: cytoplasm
Molecular function: magnesium ion binding; ATP binding; kinase activity; ribose phosphate diphosphokinase activity

## References
PMID 12381787